Biotin biosynthesis in Fusobacterium nucleatum subsp. nucleatum (strain ATCC 25586 / DSM 15643 / BCRC 10681 / CIP 101130 / JCM 8532 / KCTC 2640 / LMG 13131 / VPI 4355)

Class: Cofactor biosynthesis

Sub-pathway: biotin from 7,8-diaminononanoate
Step 1 of 2: ATP-dependent dethiobiotin synthetase BioD, gene bioD (FN1001), UniProt Q8RET9, EC 6.3.3.3
  (7R,8S)-7,8-diammoniononanoate + CO2 + ATP = (4R,5S)-dethiobiotin + ADP + phosphate + 3 H(+) [RHEA:15805]
  Cofactors: Mg(2+)
  Location: Cytoplasm
  Evidence for the pathway: by sequence model
Step 2 of 2: Biotin synthase, gene bioB (FN1000), UniProt Q8REU0, EC 2.8.1.6
  (4R,5S)-dethiobiotin + (sulfur carrier)-SH + 2 reduced [2Fe-2S]-[ferredoxin] + 2 S-adenosyl-L-methionine = (sulfur carrier)-H + biotin + 2 5'-deoxyadenosine + 2 L-methionine + 2 oxidized [2Fe-2S]-[ferredoxin] [RHEA:22060]
  Cofactors: [4Fe-4S] cluster, [2Fe-2S] cluster
  Evidence for the pathway: by sequence model
